# C1y-C8y:*-*:C1b+C5x+N1x-C1b+C8x+N5x; C5x-C8x:O5x-*:C1y+N2x-C8y+N4x; N1x-N5x:*-*:C1y+C2x-C8y+C8x; N2x-N4x:*-*:C2x+C5x-C8x+C8x
KEGG reaction class RC01065 (atom-type changes at the reaction centre, the different atoms and the matched atoms)

## Substrate-product pairs
* Imidazole-4-acetate / 4-Imidazolone-5-acetate

## Reactions
* Imidazole-4-acetate + Oxygen + NADH + H+ <=> 4-Imidazolone-5-acetate + NAD+ + H2O (R04066)

## Pathways
* Histidine metabolism (rn00340)
* Metabolic pathways (rn01100)
